Carbohydrate Metabolism:Pentose Phosphate Pathway in an organism that the file does not name
Subsystem of OptFlux repository model iCY1106, a genome-scale metabolic model of an organism that the file does not name. It holds 17 reactions and 18 genes.

1. glucose-6-phosphate dehydrogenase (MAL0038), EC 1.1.1.49
   alpha-d-glucose 6-phosphate + NADP+ <=> H+ + NADPH + d-glucono-1,5-lactone 6-phosphate  (cytoplasm)
   Genes: (MA-055-319) or (MA-090-189) or (MA-297-281)

2. 6-phosphogluconolactonase (MAL0039), EC 3.1.1.31
   H2O + d-glucono-1,5-lactone 6-phosphate => H+ + 6-phospho-d-gluconate  (cytoplasm)
   Genes: MA-173-202

3. Phosphogluconate dehydrogenase (decarboxylating) (MAL0041), EC 1.1.1.44
   NADP+ + 6-phospho-d-gluconate => NADPH + CO2 + d-ribulose 5-phosphate  (cytoplasm)
   Genes: MA-268-129

4. Ribulose-phosphate 3-epimerase (MAL0042), EC 5.1.3.1
   d-ribulose 5-phosphate <=> d-xylulose 5-phosphate  (cytoplasm)
   Genes: MA-073-476

5. Transketolase (MAL0044), EC 2.2.1.1
   H+ + d-xylulose 5-phosphate + d-ribose 5-phosphate <=> d-glyceraldehyde 3-phosphate + sedoheptulose 7-phosphate  (cytoplasm)
   Genes: (MA-067-64) or (MA-090-17)

6. Transaldolase (MAL0047), EC 2.2.1.2
   d-glyceraldehyde 3-phosphate + sedoheptulose 7-phosphate <=> H+ + beta-d-fructose 6-phosphate + d-erythrose 4-phosphate  (cytoplasm)
   Genes: MA-334-306

7. Transketolase (MAL0046), EC 2.2.1.1
   H+ + d-xylulose 5-phosphate + d-erythrose 4-phosphate <=> beta-d-fructose 6-phosphate + d-glyceraldehyde 3-phosphate  (cytoplasm)
   Genes: (MA-067-64) or (MA-090-17)

8. Ribose-5-phosphate isomerase (MAL0048), EC 5.3.1.6
   d-ribulose 5-phosphate <=> d-ribose 5-phosphate  (cytoplasm)
   Genes: MA-133-4

9. Phosphoglucomutase (MAL0050), EC 5.4.2.2
   d-ribose 1-phosphate <=> d-ribose 5-phosphate  (cytoplasm)
   Genes: (MA-153-224) or (MA-139-271)

10. ribose-phosphate diphosphokinase (MAL0052), EC 2.7.6.1
   adenosine 5'-triphosphate + d-ribose 5-phosphate => H+ + adenosine 5'-monophosphate + 5-phospho-alpha-d-ribose 1-diphosphate  (cytoplasm)
   Genes: (MA-101-103) or (MA-297-502) or (MA-090-390)

11. 6-phosphogluconolactonase (MAL0040), EC 3.1.1.31
   H2O + d-glucono-1,5-lactone 6-phosphate => H+ + 6-phospho-d-gluconate  (extracellular)
   Genes: MA-173-202

12. Transketolase (MAL0043), EC 2.2.1.1
   H+ + d-ribose 5-phosphate + d-xylulose 5-phosphate <=> d-glyceraldehyde 3-phosphate + sedoheptulose 7-phosphate  (mitochondrion)
   Genes: MA-067-64

13. Transketolase (MAL0045), EC 2.2.1.1
   H+ + d-xylulose 5-phosphate + d-erythrose 4-phosphate <=> d-glyceraldehyde 3-phosphate + beta-d-fructose 6-phosphate  (mitochondrion)
   Genes: MA-067-64

14. Deoxyribokinase (MAL0049), EC 2.7.1.15
   adenosine 5'-triphosphate + deoxyribose => H+ + adenosine 5'-diphosphate + 2-Deoxy-D-ribose 5-phosphate  (cytoplasm)
   Genes: MA-073-517

15. phosphopentomutase (MAL0053), EC 5.4.2.7
   2-Deoxy-D-ribose 5-phosphate <=> 2-deoxy-d-ribose 1-phosphate  (cytoplasm)
   Genes: MA-139-271

16. ribose-phosphate diphosphokinase (MAL0051), EC 2.7.6.1
   adenosine 5'-triphosphate + d-ribose 5-phosphate <=> adenosine 5'-monophosphate + H+ + 5-phospho-alpha-d-ribose 1-diphosphate  (mitochondrion)
   Genes: (MA-090-390) or (MA-297-556)

17. Gluconokinase (MAL0054), EC 2.7.1.12
   adenosine 5'-triphosphate + d-gluconate => H+ + adenosine 5'-diphosphate + 6-phospho-d-gluconate  (cytoplasm)
   Genes: MA-120-460

Genes: MA-055-319, MA-090-189, MA-297-281, MA-173-202, MA-268-129, MA-073-476, MA-067-64, MA-090-17, MA-334-306, MA-133-4, MA-073-517, MA-153-224, MA-139-271, MA-090-390, MA-297-556, MA-101-103, MA-297-502, MA-120-460